Lipopolysaccharide biosynthesis in Mannheimia succiniciproducens (strain KCTC 0769BP / MBEL55E)

Class: Bacterial outer membrane biogenesis

Member: 2-dehydro-3-deoxyphosphooctonate aldolase, gene kdsA (MS1189), UniProt Q65TB4, EC 2.5.1.55
  D-arabinose 5-phosphate + phosphoenolpyruvate + H2O = 3-deoxy-alpha-D-manno-2-octulosonate-8-phosphate + phosphate [RHEA:14053]
  Location: Cytoplasm
  Evidence for the pathway: by sequence model
Member: 3-deoxy-manno-octulosonate cytidylyltransferase, gene kdsB (MS0935), UniProt Q65U18, EC 2.7.7.38
  3-deoxy-alpha-D-manno-oct-2-ulosonate + CTP = CMP-3-deoxy-beta-D-manno-octulosonate + diphosphate [RHEA:23448]
  Location: Cytoplasm
  Evidence for the pathway: by sequence model
